ModelSEED model template for Gram-positive bacteria, version 7. Each reaction is followed by the functional roles that bring it into a model.

3-phosphoadenylylsulfate + Estradiol <=> Adenosine 3-5-bisphosphate + H+ + Estradiol-17beta 3-sulfate (rxn00385; conditional)
NAD + Pregnenolone <=> NADH + H+ + Progesterone (rxn01586; conditional)
NADH + H+ + Progesterone <=> NAD + 20alpha-Hydroxyprogesterone (rxn01582; conditional)
NAD + 17alpha-Estradiol <=> NADH + H+ + Estrone (rxn01688; conditional)
3-phosphoadenylylsulfate + Estrone <=> Adenosine 3-5-bisphosphate + H+ + Estrone 3-sulfate (rxn01690; conditional)
H2O + Estrone 3-sulfate <=> Sulfate + H+ + Estrone (rxn02798; conditional)
  requires: arylsulfatase (EC 3.1.6.1)
NADH + O2 + H+ + Estrone => H2O + NAD + 2-Hydroxyestrone (rxn01694; conditional)
S-Adenosyl-L-methionine + 2-Hydroxyestrone <=> S-Adenosyl-homocysteine + H+ + 2-Methoxyestrone (rxn03258; conditional)
3-phosphoadenylylsulfate + 2-Methoxyestrone <=> Adenosine 3-5-bisphosphate + H+ + 2-Methoxyestrone 3-sulfate (rxn00386; conditional)
NADP + 17alpha-Estradiol <=> NADPH + H+ + Estrone (rxn01689; conditional)
NADPH + O2 + H+ + Estrone => H2O + NADP + 2-Hydroxyestrone (rxn01695; conditional)
NAD + Estradiol <=> NADH + H+ + Estrone (rxn01692; conditional)
NADPH + O2 + H+ + Estrone => H2O + NADP + 16alpha-Hydroxyestrone (rxn01696; conditional)
NAD + Estriol <=> NADH + H+ + 16alpha-Hydroxyestrone (rxn03200; conditional)
NADP + Estriol <=> NADPH + H+ + 16alpha-Hydroxyestrone (rxn03201; conditional)
NADP + Estradiol <=> NADPH + H+ + Estrone (rxn01693; conditional)
UDPglucuronate + Estrone <=> UDP + Estrone glucuronide (rxn01697; conditional)
NAD + Androsterone <=> NADH + H+ + Androstanedione (rxn01793; conditional)
NADP + Androsterone <=> NADPH + H+ + Androstanedione (rxn01794; conditional)
UDPglucuronate + Androsterone <=> UDP + Androsterone glucuronide (rxn01795; conditional)
NADH + O2 + H+ + Estradiol => H2O + NAD + 2-OH-Estradiol (rxn02214; conditional)
S-Adenosyl-L-methionine + 2-OH-Estradiol <=> S-Adenosyl-homocysteine + H+ + 2-Methoxyestradiol-17beta (rxn03260; conditional)
3-phosphoadenylylsulfate + 2-Methoxyestradiol-17beta <=> Adenosine 3-5-bisphosphate + H+ + 2-Methoxyestradiol-17beta 3-sulfate (rxn00387; conditional)
NADPH + O2 + H+ + Estradiol => H2O + NADP + Estriol (rxn02215; conditional)
UDPglucuronate + Estriol <=> UDP + 16-Glucuronide-estriol (rxn03202; conditional)
NADPH + O2 + H+ + Estradiol => H2O + NADP + 2-OH-Estradiol (rxn02216; conditional)
UDPglucuronate + Estradiol <=> UDP + Estradiol-17beta 3-glucuronide (rxn02217; conditional)
NADP + 17alpha,20alpha-Dihydroxypregn-4-en-3-one <=> NADPH + H+ + 17alpha-Hydroxyprogesterone (rxn02384; conditional)
17alpha-Hydroxyprogesterone <=> Acetaldehyde + Androstenedione (rxn01341; conditional)
17alpha-Hydroxypregnenolone <=> Acetaldehyde + DHA (rxn12159; conditional)
NAD + DHA <=> NADH + H+ + Androstenedione (rxn01337; conditional)
NADP + 5beta-Androstane-3,17-dione <=> NADPH + H+ + Androstenedione (rxn14099; conditional)
NAD + 17alpha-Hydroxypregnenolone <=> NADH + H+ + 17alpha-Hydroxyprogesterone (rxn02385; conditional)
O2 + 2 H+ + 17alpha-Hydroxyprogesterone + Reducedferredoxin => H2O + 21-Deoxycortisol + Oxidizedferredoxin (rxn11982; conditional)
NADPH + H+ + Aldosterone <=> NADP + 11beta,21-Dihydroxy-3,20-oxo-5beta-pregnan-18-al (rxn02636; conditional)
NAD + 3alpha,11beta,21-Trihydroxy-20-oxo-5beta-pregnan-18-al <=> NADH + H+ + 11beta,21-Dihydroxy-3,20-oxo-5beta-pregnan-18-al (rxn03305; conditional)
NADP + 3alpha,11beta,21-Trihydroxy-20-oxo-5beta-pregnan-18-al <=> NADPH + H+ + 11beta,21-Dihydroxy-3,20-oxo-5beta-pregnan-18-al (rxn03306; conditional)
NAD + 21-Hydroxypregnenolone <=> NADH + H+ + DOC (rxn02905; conditional)
O2 + 2 H+ + DOC + Reducedferredoxin => H2O + Corticosterone + Oxidizedferredoxin (rxn06507; conditional)
NAD + Corticosterone <=> NADH + H+ + 11-Dehydrocorticosterone (rxn02717; gapfilling)
NADP + Corticosterone <=> NADPH + H+ + 11-Dehydrocorticosterone (rxn02718; conditional)
NAD + Etiocholan-3alpha-ol-17-one <=> NADH + H+ + 5beta-Androstane-3,17-dione (rxn03000; conditional)
NADP + Etiocholan-3alpha-ol-17-one <=> NADPH + H+ + 5beta-Androstane-3,17-dione (rxn03001; conditional)
UDPglucuronate + Etiocholan-3alpha-ol-17-one <=> UDP + Etiocholan-3alpha-ol-17-one 3-glucuronide (rxn03024; conditional)
NADPH + O2 + H+ + 17alpha-Hydroxypregnenolone => H2O + NADP + 17alpha,21-Dihydroxypregnenolone (rxn03196; conditional)
O2 + 2 H+ + 17alpha,21-Dihydroxypregnenolone + Reducedferredoxin => H2O + 11beta,17alpha,21-Trihydroxypregnenolone + Oxidizedferredoxin (rxn12002; conditional)
NADH + H+ + Cortisol <=> NAD + 11beta,17alpha,21-Trihydroxypregnenolone (rxn02038; conditional)
NADH + H+ + 4-Androsten-16alpha-ol-3,17-dione <=> NAD + 16alpha-Hydroxydehydroepiandrosterone (rxn03198; conditional)
NAD + Cortolone <=> NADH + H+ + Urocortisone (rxn03301; conditional)
NAD + Urocortisone <=> NADH + H+ + 4,5beta-Dihydrocortisone (rxn03299; conditional)
NADP + 4,5beta-Dihydrocortisone <=> NADPH + H+ + Cortisone (rxn02070; conditional)
NAD + Cortisol <=> NADH + H+ + Cortisone (rxn02034; conditional)
NADP + Cortisol <=> NADPH + H+ + Cortisone (rxn02035; conditional)
NAD + Cortol <=> NADH + H+ + Urocortisol (rxn03304; conditional)
NAD + Urocortisol <=> NADH + H+ + 5beta-Pregnane-11beta,17alpha,21-triol-3,20-dione (rxn03302; conditional)
NADP + 5beta-Pregnane-11beta,17alpha,21-triol-3,20-dione <=> NADPH + H+ + Cortisol (rxn02039; conditional)
NAD + Tetrahydrocorticosterone <=> NADH + H+ + 5beta-Pregnane-11beta,21-diol-3,20-dione (rxn03307; conditional)
NADP + Tetrahydrocorticosterone <=> NADPH + H+ + 5beta-Pregnane-11beta,21-diol-3,20-dione (rxn03308; conditional)
NADP + Tetrahydrocorticosterone <=> NADPH + H+ + 5beta-Pregnane-3alpha,21-diol-11,20-dione (rxn03310; conditional)
NAD + 5beta-Pregnane-3alpha,21-diol-11,20-dione <=> NADH + H+ + 21-Hydroxy-5beta-pregnane-3,11,20-trione (rxn03311; conditional)
NADP + 5beta-Pregnane-3alpha,21-diol-11,20-dione <=> NADPH + H+ + 21-Hydroxy-5beta-pregnane-3,11,20-trione (rxn03312; conditional)
NAD + 3alpha,20alpha,21-Trihydroxy-5beta-pregnane-11-one <=> NADH + H+ + 5beta-Pregnane-3alpha,21-diol-11,20-dione (rxn03313; conditional)
NAD + Diol <=> NADH + H+ + 3alpha-Hydroxy-5beta-pregnane-20-one (rxn03316; conditional)
NAD + 3alpha-Hydroxy-5beta-pregnane-20-one <=> NADH + H+ + 5beta-Pregnane-3,20-dione (rxn03314; conditional)
NADPH + H+ + Progesterone <=> NADP + 5beta-Pregnane-3,20-dione (rxn01588; conditional)
NADP + 3alpha-Hydroxy-5beta-pregnane-20-one <=> NADPH + H+ + 5beta-Pregnane-3,20-dione (rxn03315; conditional)
NADH + H+ + Cortodoxone <=> NAD + 17alpha,21-Dihydroxypregnenolone (rxn03317; conditional)
NADPH + O2 + H+ + 20alpha-Hydroxycholesterol => H2O + NADP + 17alpha,20alpha-Dihydroxycholesterol (rxn03320; conditional)
O2 + 2 H+ + Cortodoxone + Reducedferredoxin => H2O + Cortisol + Oxidizedferredoxin (rxn06262; conditional)
NAD + 11beta-Hydroxytestosterone <=> NADH + H+ + 4-Androsten-11beta-ol-3,17-dione (rxn14007; conditional)
NADP + 4-Androsten-11beta-ol-3,17-dione <=> NADPH + H+ + Adrenosterone (rxn03256; conditional)
NADPH + H+ + Androstanolone <=> NADP + Androstan-3alpha,17beta-diol (rxn14041; conditional)
NADPH + O2 + H+ + Pregnenolone => H2O + NADP + 7alpha-Hydroxypregnenolone (rxn14164; conditional)
NADP + Allopregnan-20alpha-ol-3-one <=> NADPH + H+ + 5alpha-Pregnane-3,20-dione (rxn14177; conditional)
NADP + 5alpha-Pregnane-3,20-dione <=> NADPH + H+ + Progesterone (rxn01583; conditional)
NADPH + H+ + Progesterone <=> NADP + 20alpha-Hydroxyprogesterone (rxn01584; conditional)
NADP + 11beta-Hydroxytestosterone <=> NADPH + H+ + 4-Androsten-11beta-ol-3,17-dione (rxn14276; conditional)
NADP + 5beta-Dihydrotestosterone <=> NADPH + H+ + Testosterone (rxn14291; conditional)
NADH + H+ + Testosterone <=> NAD + Androstenediol (rxn01809; conditional)
NAD + Androstenediol <=> NADH + H+ + DHA (rxn02446; conditional)
3-phosphoadenylylsulfate + DHA <=> Adenosine 3-5-bisphosphate + H+ + Dehydroepiandrosterone sulfate (rxn02445; conditional)
H2O + Dehydroepiandrosterone sulfate <=> Sulfate + H+ + DHA (rxn02444; conditional)
NADPH + O2 + H+ + DHA => H2O + NADP + 16alpha-Hydroxydehydroepiandrosterone (rxn02448; conditional)
NADPH + H+ + Allopregnan-20alpha-ol-3-one <=> NADP + Allopregnane-3alpha,20alpha-diol (rxn14375; conditional)
NADP + Allopregnane-3alpha,20alpha-diol <=> NADPH + H+ + 3-alpha-OH DHP (rxn14179; conditional)
NADPH + H+ + 5alpha-Pregnane-3,20-dione <=> NADP + 3-alpha-OH DHP (rxn14124; conditional)
UDPglucuronate + Testosterone <=> UDP + Testosterone glucuronide (rxn01812; conditional)
NADP + Androstenediol <=> NADPH + H+ + DHA (rxn02447; conditional)
NADPH + O2 + H+ + DHA => H2O + NADP + 7alpha-OH-DHEA (rxn14327; conditional)
UDPglucuronate + 2-Methoxyestrone <=> UDP + 2-Methoxyestrone 3-glucuronide (rxn03025; conditional)
UDPglucuronate + 2-Methoxyestradiol-17beta <=> UDP + 2-Methoxy-estradiol-17beta 3-glucuronide (rxn03026; conditional)
NADPH + H+ + 4,5beta-Dihydrocortisone <=> NADP + Urocortisone (rxn03300; conditional)
NADP + Urocortisol <=> NADPH + H+ + 5beta-Pregnane-11beta,17alpha,21-triol-3,20-dione (rxn03303; conditional)
O2 + 2 H+ + Progesterone + Reducedferredoxin => H2O + 11beta-Hydroxyprogesterone + Oxidizedferredoxin (rxn06133; conditional)
NADPH + H+ + Allopregnane-21-ol-3,20-dione <=> NADP + 5-alpha-THDOC (rxn14176; conditional)
NADPH + H+ + DOC <=> NADP + Allopregnane-21-ol-3,20-dione (rxn14322; conditional)

Name of this pathway: Steroid hormone biosynthesis